MNXR191752: reaction in the MetaNetX namespace

Reaction: NADH + H(+) + cathinone = (-)-norephedrine + NAD(+)
Mass and charge balanced.
EC numbers: 1.1.1

The same reaction in each source database:
- MetaCyc RXN-9339: (1R,2S)-norephedrine + NAD+ <= (S)-cathinone + NADH + H+
